Pathway figure: Based on GeneCodis3 analysis of Kyoto Encyclopedia of Genes and Genomes (KEGG) pathways, 23 significantly enriched pathways were revealed
Paper: Androgen receptor-deficient islet β-cells exhibit alteration in genetic markers of insulin secretion and inflammation. A transcriptome analysis in the male mouse. Weiwei Xu, et al. J Diabetes Complications. ;31(5):787-795. PMC5472375, F4
Automatic matches of the figure's words to Homo sapiens gene names (unchecked): INS, AQP1, SCEL, SLC26A3, EGFR, ELK1, GRB2, TRAF2, TAB2, TRAF6, SELE, SRF

Caption: Based on GeneCodis3 analysis of Kyoto Encyclopedia of Genes and Genomes (KEGG) pathways, 23 significantly enriched pathways were revealed. We combined these pathways and summarized them into three biologically relevant pathways: (A) insulin secretion, (B) stress/growth factor signaling, and (C) inflammatory pathway. Red color represents up-regulated genes and green color represents down-regulated genes.
